Reaction: (R)-lipoamide (MNXM1024) + pyruvate (MNXM23) = CO2 (MNXM13) + S-Acetyldihydrolipoamide (MNXM730606)
Not balanced or not checked.

The same reaction in each source database:
- BiGG: CO2 CO2 + S-Acetyldihydrolipoamide = H+ + Pyruvate + Lipoamide C8H15NOS2

Names: Pyruvate dehydrogenase (lipoamide); pyruvate dehydrogenase (acetyl-transferring)
EC numbers: 1.2.4.1 (pyruvate dehydrogenase (acetyl-transferring))
Source identifiers: BiGG PDHa
MetaNetX MNXR145925
